Animal Mammary Neoplasms
Organism: Homo sapiens
Source: DisGeNet, disease

Members (138):
- ACSL1, ACTB, ACTG1, ACTN4, ADCY5, ALCAM, ANXA1, ANXA2, ANXA4, APC, AQP1, BASP1, BRCA1, CAPZB, CASK, CCND1, CCNH, CDC42, CDH1, CDK4, CDS1, CNN3, COL5A1, COMT, CORO1A, CSN2, CSN3, DBI, DES, DUSP6, EEF1A1, EFEMP1, EGFR, EIF5A, ENO1, EPCAM, EPHX1, ERBB2, ESR1, ESR2, EZR, FABP4, FN1, FURIN, G0S2, GATA3, GATM, GDA, GGT1, GLYCAM1
- GNAI2, GSS, H3-3A, HBA2, HNRNPA1, HRAS, ID3, ID4, IL6ST, INSIG1, KITLG, KNG1, KRT5, KRT71, LGALS7B, LIN7A, LPL, LSR, MDH2, MGP, MIF, MPZL1, MRC2, NDN, NSMF, PADI4, PDGFA, PEBP1, PGAM1, PGR, PHB1, PIK3R1, PKM, PLK2, PPARA, PRDX2, PRL, PRLR, PSMA4, PSME1, PTBP1, PTGER1, PTGS1, PTN, RAN, RASA1, RASGRF2, RASSF1, RB1, RBP1
- RBP4, RCN1, RPL3, RPL6, RPS14, S100A6, S100A8, S1PR1, SCARB1, SCD, SELENOP, SGK1, SLC12A2, SLC25A10, SNCG, SNRPD3, SOX9, SPINT2, SRSF2, STAT3, STAT5A, STMN1, TF, TGFA, THRSP, TKT, TLE4, TMEM37, TP53I3, TPM3, TRPS1, TSC22D1, TUBB2B, UBE2I, UCP2, VAMP8, XDH, YWHAZ